Pathway figure: Biosynthetic gene cluster and proposed biosynthetic pathway of ilamycins
Paper: Biosynthesis of ilamycins featuring unusual building blocks and engineered production of enhanced anti-tuberculosis agents. Junying Ma, et al. Nat Commun. 2017;8:391. PMC5577134, F3
Text mining of the figure suggests these Homo sapiens genes: LIAS, C3, C6, C2, C5

Caption: Biosynthetic gene cluster and proposed biosynthetic pathway of ilamycins. a Organization of the ilamycin gene cluster. b Biosynthetic pathway of ilamycins. c The prenylation of Trp. d The nitration of Tyr. e The biosynthesis of L-AHA unit. f The post-tailoring biosynthetic steps en route to ilamycins. A adenylation, C condensation, T thiolation, MT methylation, TE thioesterase, KS keto synthases, ACP acyl carrier protein, AT acyl transferase, AT-L acyl transferase-like protein, DH dehydratase, KR keto reductase, ER enoyl reductase
